Pathway figure: PTP61F Mediates Cell Competition and Mitigates Tumorigenesis
Paper: PTP61F Mediates Cell Competition and Mitigates Tumorigenesis. John E. La Marca, et al. Int J Mol Sci. 2021 Dec;22(23):12732. PMC8657627, F8

Caption: A model for PTP61F and JAK–STAT signalling during polarity-deficient cell competition. During polarity-deficient cell competition, the current model places the JAK–STAT pathway as having a role exclusively in the wild-type winner cells. JAK–STAT pathway activating ligands, the UPD molecules, are produced and secreted by polarity-deficient loser cells due to YKI activity and JNK signalling. JNK signalling itself is thought to be activated by RHO1-WND signalling, EGR-GRND signalling, and by a “competition signal” originating in the wild-type cells. This signal appears to lie downstream of JAK–STAT signalling, completing a cyclic process that culminates in the death and elimination of the polarity-deficient cells and the compensatory proliferation and persistence of the wild-type cells. However, we have identified a new role for JAK–STAT signalling within polarity-deficient cells. PTP61F, SOCS44A, and SOCS36E are all capable of downregulating the activity of the JAK–STAT signalling, and their knockdown slightly increases polarity-deficient cell survival, whereas knockdown of STAT92E has a strong effect on reducing polarity-deficient cell survival. This suggests JAK–STAT signalling is active within the polarity-deficient cells, contributing to their relative fitness. Whether JAK–STAT signalling is activated by autocrine UPD ligand signalling is unclear. Additionally, PTP61F also has an important non-cell-autonomous role in the wild-type cells in influencing the elimination of polarity-impaired cells, presumably by negatively regulating JAK–STAT signalling. Previously known data are shown in muted colours, while our findings are shown in bolder colours. Abbreviations: UPD = Unpaired, DOME = Domeless, HOP = Hopscotch, EGR = Eiger, GRND = Grindelwald, YKI = Yorkie, PTP61F = protein tyrosine phosphatase 61F, STAT92E = signal-transducer and activator of transcription protein at 92E, SOCS44A = suppressor of cytokine signalling at 44A, SOCS36E = suppressor of cytokine signalling at 36E, WND = Wallenda, JNK = c-Jun N-terminal Kinase, SWH = Salvador-Warts-Hippo, JRA = Jun-related antigen, KAY = Kayak.
